A KEGG ortholog group

Pathways
Regulation of lipolysis in adipocytes (map04923)

The ortholog described above: G0/G1 switch protein 2
KEGG ortholog K29113
Symbol: G0S2
